Class: G protein-coupled receptor

Ligands:
1. Endogenous: R-spondin-1 [RSPO1] (agonist, full agonist, non-selective; pEC50 11.1; human; PMID 21693646)
2. Endogenous: R-spondin-2 [RSPO2] (agonist, full agonist, non-selective; pEC50 12.0; human; PMID 21693646)
3. Endogenous: R-spondin-3 [RSPO3] (agonist, full agonist, non-selective; pEC50 11.0; human; PMID 21693646)
4. Endogenous: R-spondin-4 [RSPO4] (agonist, full agonist, non-selective; pEC50 9.4; human; PMID 21693646)
5. petosemtamab (antibody, binding; pKd 9.2; human; PMID 35469014)

Target: LGR5
Family: LGR4, LGR5, LGR6
Genes: human LGR5; mouse Lgr5; rat Lgr5